Pathway figure: PI3K/AKT signaling pathway identified using ingenuity variant analysis (IVA)
Paper: PMC7167517
